Functional Roles of Notch Signaling in the cnidarian Nematostella vectensis
Functional Roles of Notch Signaling in the cnidarian Nematostella vectensis. Heather Marlow, et al. Dev Biol. ;362(2):295-308. PMC3771581, F1

A, NvNotch is similar in organization and residue identity to those found in Bilaterian animals. B, Several DSL domain-containing sequences were isolated from N. vectensis. The Nematostella Delta contains one DSL domain, EGF repeats and a predicted transmembrane domain. Two additional DSL domain-containing sequences are unusual in the presence of multiple DSL domains. One of these sequences was found to contain a transmembrane domain. C, Four Hes genes (NvHes1-4) and three Hes-like (NvHl1-3) genes are present in N. vectensis. Conserved domains of the NvHes and NvHl genes are the bHLH domain (b and HLH), the orange domain (OR) and the C-terminal WRPW peptide. NvHes1 lacks a WRPW domain but maintains an orange and HLH domain. Positions of domains are indicated by numbers which refer to residues of the predicted protein.
